a pre-mycobactin (cpd43784) in ModelSEED biochemistry

formula C39H58N5O10R, charge 0; SMILES *CCCCCCCCCC/C=C/C(=O)N(O)CCCCC(NC(=O)C1N=C(c2ccccc2O)OC1C)C(=O)OCCC(=O)NC1CCCCN(O)C1=O

MetaCyc Pre-Mycobactin

Formed in:
- 2 NADPH + Salicyl-NRPS + L-Threonyl-Threonyl-Carrier-Proteins + a malonyl-[MbtD non-ribosomal peptide synthase] + N6-[(2Z)-unsaturated long-chain fatty acyl]-N6-hydroxy-L-lysyl-[MbtE peptidyl-carrier protein] + N6-hydroxy-L-lysyl-[MbtF peptidyl-carrier domain] <=> 2 H2O + 2 NADP + 2 ACP + a pre-mycobactin + an [MbtD non-ribosomal peptide synthase] + a holo-[MbtE peptidyl-carrier protein] + a holo-[MbtF peptidyl-carrier domain] (rxn57543)
Consumed in:
- a pre-mycobactin <=> a mycobactin (rxn59430)